Autosomal recessive mental retardation-42
KEGG disease H01485
Category: Inherited metabolic disease

Autosomal recessive mental retardation-42 (MRT42) is a neurodevelopmental disorder. Clinic features are variable and include neonatal hypotonia, severe intellectual disability, and major and absence epilepsy. Homozygous mutation in PGAP1 has been identified.

## Genes
- PGAP1 (post-GPI attachment to proteins inositol deacylase 1)

## Pathways
- Glycosylphosphatidylinositol (GPI)-anchor biosynthesis (hsa00563)

## Networks
- GPI-anchor biosynthesis (nt06018)
- PGAP1 deficiency in GPI-anchor biosynthesis (N00749): PI+UDP-GlcNAc -- (PIGA+PIGC+PIGH+PIGP+PIGQ+PIGY+DPM2) >> PIGL >> PIGW >> (PIGM+PIGX) >> PIGV >> PIGN >> PIGB >> (PIGO+PIGF) >> (GPAA1+PIGK+PIGS+PIGT+PIGU) >> PGAP1*

## Parent group
- Inherited glycosylphosphatidylinositol deficiencies

## Classification
- Human diseases > Congenital disorders of metabolism > Congenital disorders of lipid/glycolipid metabolism

## Cross-references
- OMIM: 615802

## References
- Murakami Y et al. Null mutation in PGAP1 impairing Gpi-anchor maturation in patients with intellectual disability and encephalopathy. PLoS Genet 10:e1004320 (2014) doi:10.1371/journal.pgen.1004320
